# Zinc fingers GRF-type
Organism: Homo sapiens
Source: HGNC, mainclass

Members (7):
1. APEX2, ERI2, NEIL3, TOP3A, TTF2, ZCCHC4, ZGRF1